EC 2.1.1.45: thymidylate synthase (BRENDA) (part 5 of 11)
Reaction: 5,10-methylenetetrahydrofolate + dUMP = dihydrofolate + dTMP
KM in Escherichia coli: 0.0053 mM for 2'-deoxyuridylate (mutant S167A) [Phan 2000]; 0.0081 mM for methylenetetrahydrofolate (wild-type) [Phan 2000]; 0.0085 mM for methylenetetrahydrofolate (wild-type) [Phan 2000]; 0.0097 mM for 5-bromo-2'-deoxyuridine (wild-type) [Phan 2000]; 0.0097 mM for methylenetetrahydrofolate (mutant S167A) [Phan 2000]; 0.012 mM for methylenetetrahydrofolate (mutant S167A) [Phan 2000]; 0.0339 mM for 2'-deoxyuridylate (mutant S167G) [Phan 2000]; 0.0417 mM for 2'-deoxyuridylate (mutant S167T) [Phan 2000]; 0.0426 mM for methylenetetrahydrofolate (mutant S167G) [Phan 2000]; 0.0521 mM for methylenetetrahydrofolate (mutant S167T) [Phan 2000]; 0.0627 mM for methylenetetrahydrofolate (mutant S167T) [Phan 2000]; 0.0723 mM for 5-bromo-2'-deoxyuridine (mutant S167A) [Phan 2000]; 0.0981 mM for 2'-deoxyuridylate (mutant S167C) [Phan 2000]; 0.13 mM for methylenetetrahydrofolate (mutant S167C) [Phan 2000]; 0.514 mM for 5-bromo-2'-deoxyuridine (mutant S167G) [Phan 2000]; 0.05 mM for dUMP (10fold higher than wild-type thymidylate synthase) [Arvizu-Flores 2008]; 0.05 mM for dUMP (mutant K48Q) [Arvizu-Flores 2008]; 0.3 mM for (R)-5,10-methylene-5,6,7,8-tetrahydrofolate (30fold higher than wild-type thymidylate synthase) [Arvizu-Flores 2008]; 0.3 mM for (R)-5,10-methylenetetrahydrofolate (mutant K48Q) [Arvizu-Flores 2008]
kcat in Escherichia coli: 0.016 s-1 for dUMP (mutant K48Q) [Arvizu-Flores 2008]
Specific activity in Escherichia coli: 0.016 µmol/min/mg [Wahba 1962]; 0.0156 µmol/min/mg [Slavik 1976]; 1.47 µmol/min/mg [Haertle 1979]; 1.52 µmol/min/mg [Haertle 1979]; 0.28 µmol/min/mg [Rode 1979]; 0.6778 µmol/min/mg [Slavik 1980]
Function in Escherichia coli: physiological function (the nucleotide binds to the free and singly bound forms of the enzyme with nearly equal affinity over a broad range of temperatures and in multiple buffers. There are small but significant differences in DELTACP for the two binding event, so the active sites are not formally equivalent. There is little-to-no allostery at the level of DELTAGbind. There is minor inter-subunit cooperativity in formation of a ternary complex with the mechanism-based inhibitor, 5F-dUMP, and cofactor) [Sapienza 2015]
Variants in Escherichia coli: K48Q (430fold decrease in kcat value, about 30fold increase in Km value for (R)-5,10-methylene-5,6,7,8-tetrahydrofolate. Decrease in binding affinity for folate-like inhibitors) [Arvizu-Flores 2008]; K48Q (mutant of Escherichia coli thymidylate synthase) [Arvizu-Flores 2008]; K48Q (the mutant is impaired in folate binding) [Arvizu-Flores 2009b]; R166K residue R166 is involved in both C-H bond activations [Islam 2015]
Subunits in Escherichia coli: dimer [Galivan 1974, McCuen 1975, Lockshin 1979, Rode 1979, Slavik 1980, Belfort 1983, Pattanakitsakul 1984, Galova 1992, Garcia-Fuentes 1995, Maley 1995, Spencer 1997, Fox 1999, Phan 2000, Saxl 2001]; dimer (2 * 32500, SDS-PAGE) [Haertle 1979]; dimer (2 * 32000) [Haertle 1979]; dimer (2 * 28000, crystallographic studies) [Matthews 1990]; dimer (2 * 31000, SDS-PAGE) [Hekmat-Nejad 1996]
Molecular weight in Escherichia coli: 70000 Da [Fridland 1971, McCuen 1975, Voeller 1995]; 32000 Da (2 * 32000) [Haertle 1979]; 32500 Da (2 * 32500, SDS-PAGE) [Haertle 1979]; 63000-64000 Da (gel filtration) [Haertle 1979]; 64000 Da [Haertle 1979]; 70000 Da (gel filtration) [Slavik 1980]; 28000 Da (2 * 28000, crystallographic studies) [Matthews 1990]; 31000 Da (2 * 31000, SDS-PAGE) [Hekmat-Nejad 1996]; 60000 Da [Spencer 1997]
pH optimum in Escherichia coli: 7-8 (activity is higher in Tris buffer than in phosphate buffer) [Wahba 1962]; 7.5-8 [Horinishi 1972]; 7-8 [Haertle 1979]; 7 [Galova 1992]
pH range in Escherichia coli: 5.5-7.8 (phosphate buffer) [Wahba 1962]; 6.2-9.5 (Tris buffer) [Wahba 1962]
Temperature range in Escherichia coli: 4-40 °C [Saxl 2001]
Thermal stability in Escherichia coli: 25 °C (rather unstable) [Santi 1972]; 43 °C (fairly stable, incubation for 10 min results in loss of 50% enzyme activity) [Changchien 2000]; 40 °C (TS activity at 40°C falls rapidly with time) [Saxl 2001]
Stability in Escherichia coli: enzyme is significantly stabilized by dUMP [Santi 1972]; freezing and freeze-drying or dialysis causes rapid inactivation [Slavik 1980]
Storage in Escherichia coli: 0°C, enzyme can be maintained in its active form in presence of saccharose or glycerol for several days [Slavik 1976]; -20°C, enzyme can be stored frozen for several months without significant loss of activity [Haertle 1979]; 0-10°C enzyme is stable in buffer D for several weeks [Slavik 1980]; 4°C enzyme can be maintained for at least 4 months with little or no loss in activity [Changchien 2000]
Crystal structure in Escherichia coli: crystals of TS apoprotein grown using hanging drop method of vapor diffusion, cubic Laue group m3 with a = 133 A [Matthews 1990]; crystallized in the I2(1)3 space group [Phan 2000]; crystals grown by the hanging drop vapor diffusion method [Fritz 2002]; hanging drop method at room temperature, the complexes of mutant TS with dUMP crystallize in the cubic form, binary and ternary complexes with 5NO2dUMP crystallize in the hexagonal form [Arvizu-Flores 2008]; mutant K48Q, in complex with dUMP or 5-nitro-dUMP, to 2.2 A and 2.7 A resolution, respectively. Binding of dUMP is not impaired in the mutant [Arvizu-Flores 2008]; molecular modeling of complex with inhibitor N-[4-[(2-amino-6-methyl-4-oxo-3,4-dihydrothieno[2,3-d]pyrimidin-5-yl)sulfanyl]benzoyl]-L-glutamic acid. The 6-methyl moiety of of the inhibitor makes important hydrophobic contacts with Trp109 and also serves to lock the 5-position side chain into favorable, low-energy conformations for thymidlyate synthase binding [Gangjee 2008b]
Cloning in Escherichia coli: Escherichia coli transformed with a high amplifying expression plasmid containing the Escherichia coli thymidylate synthase gene [Matthews 1990]; overexpression of the encoded gene by transforming Escherichia coli Chi2913 [Saxl 2001]; expression in Escherichia coli [Arvizu-Flores 2008]
Purification in Escherichia coli: recombinant enzyme [Voeller 1995]; after purification and precipitation with ammonium sulfate, wild-type and K48Q TS are frozen at -80°C [Arvizu-Flores 2008]
Application in Escherichia coli: medicine (inhibition of TS and DHFR enzymes has found clinical utility as antitumor, antimicrobial and antiprotozoal agents) [Gangjee 2008a]
Names used in Escherichia coli: TS [Matthews 1990]; TS-DHFR [Gangjee 2008a]; TSase [Islam 2015]; ThyA [Swiderek 2015]

Protein in Mus musculus: studied in [Bachmann 1987, Livi 1994, Hekmat-Nejad 1996, Spencer 1997, Fantz 2000, Codacci-Pisanelli 2008, Bijnsdorp 2007, Pena 2009]; albino Swiss mice; Ehrlich ascites carcinoma cells [Fridland 1971]; Ehrlich ascites carcinoma cells [Kalman 1971, Danenberg 1972, Horinishi 1972, Santi 1972, Danenberg 1974, Galivan 1974, Danenberg 1977, Bisson 1981, Kanai 1985, Nakata 1987, Balinska 1991, Galova 1992, So 1994]; Gardner lymphosarcoma; mouse, sarcoma 180 [Slavik 1976, Slavik 1980]; L1210 cells; Ehrlich ascites carcinoma cells [Rode 1979]; L1210 cells [Priest 1981, Banerjee 1982, Sani 1986, Zhang 1991, Golos 2001]; L5178 murine leukemia cell line [Felczak 2000]; Tyms (P07607) [Dowiercial 2014, Dowiercial 2017]
Natural substrates and products in Mus musculus: 5,10-methylenetetrahydrofolate + dUMP -> dihydrofolate + dTMP [Bachmann 1987, Fridland 1971, Kalman 1971, Horinishi 1972, Santi 1972, Danenberg 1974, Galivan 1974, Rode 1979, Slavik 1980, Bisson 1981, Priest 1981, Banerjee 1982, Kanai 1985, Sani 1986, Nakata 1987, Balinska 1991, Galova 1992, Livi 1994, Hekmat-Nejad 1996, Spencer 1997, Fantz 2000, Felczak 2000, Golos 2001]; 5,10-methylenetetrahydrofolate + dUMP -> dihydrofolate + dTMP (key function in DNA synthesis, repair and cell division) [Danenberg 1972, Slavik 1976, Danenberg 1977, Zhang 1991, So 1994]; 5,10-methylenetetrahydrofolate + dUMP -> 7,8-dihydrofolate + dTMP [Codacci-Pisanelli 2008]; 5,10-methylenetetrahydrofolate + dUMP -> 7,8-dihydrofolate + dTMP (thymidylate synthase is an essential enzyme for de novo synthesis of thymidylate (dTMP), a precursor for DNA synthesis) [Bijnsdorp 2007]
Substrates and products in Mus musculus: 5,10-methylenetetrahydrofolate + dUMP <=> dihydrofolate + dTMP [Bachmann 1987, Fridland 1971, Kalman 1971, Danenberg 1972, Horinishi 1972, Santi 1972, Danenberg 1974, Galivan 1974, Slavik 1976, Danenberg 1977, Rode 1979, Slavik 1980, Bisson 1981, Priest 1981, Banerjee 1982, Kanai 1985, Sani 1986, Nakata 1987, Balinska 1991, Zhang 1991, Galova 1992, Livi 1994, So 1994, Hekmat-Nejad 1996, Spencer 1997]; 5,10-methylenetetrahydrofolate + dUMP <=> dihydrofolate + dTMP [Fantz 2000, Felczak 2000, Golos 2001]; [6R,S]-5,10-methylenetetrahydropteroylglutamate + 2'-deoxyuridylate <=> ? [Balinska 1991]; [6R,S]-5,10-methylenetetrahydropteroylglutamate + 2'-deoxyuridylate -> ? [Galova 1992, Hekmat-Nejad 1996]; 5-bromo-2'-deoxyuridine 5'-monophosphate + ? -> ? (dehalogenation) [Spencer 1997, Felczak 2000]; 5-iodo-2'-deoxyuridine 5'-monophosphate + ? -> ? [Spencer 1997]; 5-iodo-2'-deoxyuridine 5'-monophosphate + ? -> ? (dehalogenation) [Felczak 2000]; N5,10-methylenetetrahydrofolate + 2'-deoxyuridine 5'-dithiophosphate -> 7,8-dihydrofolate + ? [Golos 2001]; N5,10-methylenetetrahydrofolate + 2'-deoxyuridine 5'-thiophosphate -> 7,8-dihydrofolate + ? [Golos 2001]; 5,10-methylenetetrahydrofolate + dUMP -> 7,8-dihydrofolate + dTMP [Bijnsdorp 2007]; 5,10-methylenetetrahydrofolate + dUMP -> dihydrofolate + dTMP [Pena 2009]
Cofactors in Mus musculus: N5,N10-methylenetetrahydrofolate [Felczak 2000, Pena 2009]
Activators (+) in Mus musculus: beta-mercaptoethanol [Fridland 1971, Galova 1992]; dithiothreitol (thiols enhances enzyme activity) [Fridland 1971]; dithiothreitol [Galova 1992]
Inhibitors (-) in Mus musculus: 5-fluoro-2'-deoxyuridylic acid [Bachmann 1987, Fridland 1971, Galivan 1974, Danenberg 1977, Slavik 1980, Bisson 1981, Banerjee 1982, Nakata 1987, Zhang 1991, Galova 1992, So 1994, Hekmat-Nejad 1996, Felczak 2000, Golos 2001]; trifluoromethyldeoxyuridine 5'-monophosphate [Fridland 1971]; thymidine phosphate [Horinishi 1972, So 1994, Spencer 1997, Felczak 2000]; tetrahydromethotrexate [Slavik 1976, Slavik 1980]; 2-amino-4-hydroxyquinazoline folic acid [Danenberg 1977]; 5-iodoacetamidomethyl-2'-deoxyuridine 5'-phosphate [Danenberg 1977]; 5-Mercapto-2'-deoxyuridylic acid (possesses antitumor activity against Ehrlich ascites cells) [Danenberg 1977]; 10-formyl-5,8-dideazafolate [Rode 1979]; 10-formyl folic acid [Banerjee 1982]; vanoxonin-vanadium [Kanai 1985]; 5-bromoacetamido-5'-deoxythymidine [Sani 1986]; 5-chloroacetamido-5'-deoxythymidine [Sani 1986]; 5-haloacetamido-5'-deoxythymidine [Sani 1986]; 5-iodoacetamido-5'-deoxythymidine [Sani 1986]; 10-formyltetrahydropteroylmonoglutamate [Balinska 1991]; D1694 [Hekmat-Nejad 1996]; D1694 pentaglutamate [Hekmat-Nejad 1996]; 1-(beta-D-2-deoxyribofuranosyl)-4-hydroxyamino-5-bromopyrimidin-2(1H)-one 5'-monophosphate [Felczak 2000]; 1-(beta-D-2-deoxyribofuranosyl)-4-hydroxyamino-5-chloropyrimidin-2(1H)-one 5'-monophosphate [Felczak 2000]; 1-(beta-D-2-deoxyribofuranosyl)-4-hydroxyamino-5-fluoropyrimidin-2(1H)-one 5'-monophosphate [Felczak 2000]; 1-(beta-D-2-deoxyribofuranosyl)-4-hydroxyamino-5-hydroxymethylpyrimidin-2(1H)-one 5'-monophosphate [Felczak 2000]; 1-(beta-D-2-deoxyribofuranosyl)-4-hydroxyamino-5-iodopyrimidin-2(1H)-one 5'-monophosphate [Felczak 2000]; 1-(beta-D-2-deoxyribofuranosyl)-4-hydroxyaminopyrimidin-2(1H)-one 5'-monophosphate [Felczak 2000]; 5-bromo-N4-hydroxy-2'-deoxycytidine [Felczak 2000]; 5-chloro-N4-hydroxy-2'-deoxycytidine [Felczak 2000]; bromo-2'-deoxyuridine [Felczak 2000]; chloro-2'-deoxyuridine [Felczak 2000]; hydroxymethyl-2'-deoxyuridine [Felczak 2000]; iodo-2'-deoxyuridine [Felczak 2000]; N4-hydroxy-2'-deoxycytidine [Felczak 2000]; N4-hydroxy-5-methyl-2'-deoxycytidine [Felczak 2000]; dithiophosphate [Golos 2001]; FdUSSO3 [Golos 2001]; fluorodeoxyuridine monophosphate [Golos 2001]; thiophosphate [Golos 2001]; 5-fluorouracil (0.001 mM inhibits growth to 13%, inhibition can be rescued by uridine, 0.005 mM inhibits growth completely, inhibition cannot be rescued by uridine) [Codacci-Pisanelli 2008]; combination of 5-FU and leucovorin, enhances the inhibition of thymidylate synthase, 0.001 mM inhibits growth to only 1%, inhibition can be rescued by uridine to an almost normal value of 83% [Codacci-Pisanelli 2008]
Inhibitors (-) in Mus musculus: 5-fluoro-2'-deoxyuridine (comparison with inhibitory effect of FdUMP[10] and 5-fluorouraci) [Bijnsdorp 2007]; 5-Fluoro-2-deoxyuridine (FUdR) [Bijnsdorp 2007]; 5-fluoro-dUMP [Bijnsdorp 2007]; 5-fluoro-dUMP[10] (a 10-mer of 5-fluoro-dUMP, a suicide inhibitor of thymidylate synthase, designed to bypass resistance to 5-fluorouracil, acts as a pro-drug of 5-fluoro-dUMP) [Bijnsdorp 2007]; 5-fluorouracil (comparison with inhibitory effect of FdUMP[10] and 5-fluoro-2'-deoxyuridine) [Bijnsdorp 2007]; FdUMP[10] (multimer of 5-fluoro-2'-deoxyuridine 5'-monophosphate, inhibits cell growth with greater potency than 5-fluorouracil and 5-fluoro-2'-deoxyuridine) [Bijnsdorp 2007]; GW1843U89 (direct folate-based inhibitor) [Bijnsdorp 2007]; combination of leucovorin and 5-fluorouracil 5FU-LV, IC50 0.00016 (FM3A/0 cell) [Bijnsdorp 2007]; nolatrexed [Bijnsdorp 2007]; pemetrexed (direct folate-based inhibitor; inhibitory to cell growth even in cell lacking thymidylate synthase activity) [Bijnsdorp 2007]; raltitrexed (direct folate-based inhibitor) [Bijnsdorp 2007]
Ki in Mus musculus: 0.0054 mM for 5-bromoacetamido-5'-deoxythymidine (competitive inhibition) [Sani 1986]; 0.0066 mM for 5-bromoacetamido-5'-deoxythymidine [Sani 1986]; 0.02 mM for 10-formyltetrahydropteroylmonoglutamate [Balinska 1991]; 0.00000006 mM for D1694 [Hekmat-Nejad 1996]; 0.000001 mM for D1694 pentaglutamate [Hekmat-Nejad 1996]; 0.00002 mM for 5-fluoro-2'-deoxyuridylic acid (L1210 parental enzyme) [Felczak 2000]; 0.0003 mM for chloro-2'-deoxyuridine (L1210 parental enzyme) [Felczak 2000]; 0.0008 mM for 1-(beta-D-2-deoxyribofuranosyl)-4-hydroxyamino-5-fluoropyrimidin-2(1H)-one 5'-monophosphate (L1210 parental enzyme) [Felczak 2000]; 0.0013 mM for 1-(beta-D-2-deoxyribofuranosyl)-4-hydroxyamino-5-hydroxymethylpyrimidin-2(1H)-one 5'-monophosphate (L1210 recombinant enzyme) [Felczak 2000]; 0.0014 mM for 1-(beta-D-2-deoxyribofuranosyl)-4-hydroxyamino-5-fluoropyrimidin-2(1H)-one 5'-monophosphate (L1210 recombinant enzyme) [Felczak 2000]; 0.0015 mM for bromo-2'-deoxyuridine (L1210 parental enzyme) [Felczak 2000]; 0.0017 mM for 1-(beta-D-2-deoxyribofuranosyl)-4-hydroxyaminopyrimidin-2(1H)-one 5'-monophosphate (L1210 parental enzyme) [Felczak 2000]; 0.00191 mM for 1-(beta-D-2-deoxyribofuranosyl)-4-hydroxyamino-5-hydroxymethylpyrimidin-2(1H)-one 5'-monophosphate (L1210 parental enzyme) [Felczak 2000]; 0.0034 mM for 1-(beta-D-2-deoxyribofuranosyl)-4-hydroxyamino-5-iodopyrimidin-2(1H)-one 5'-monophosphate (L1210 recombinant enzyme) [Felczak 2000]; 0.0037 mM for hydroxymethyl-2'-deoxyuridine (L1210 parental enzyme) [Felczak 2000]; 0.0049 mM for 1-(beta-D-2-deoxyribofuranosyl)-4-hydroxyamino-5-chloropyrimidin-2(1H)-one 5'-monophosphate (L1210 recombinant enzyme) [Felczak 2000]; 0.0073 mM for thymidine phosphate (L1210 parental enzyme) [Felczak 2000]; 0.00746 mM for 1-(beta-D-2-deoxyribofuranosyl)-4-hydroxyamino-5-iodopyrimidin-2(1H)-one 5'-monophosphate (L1210 parental enzyme) [Felczak 2000]; 0.00768 mM for iodo-2'-deoxyuridine (L1210 parental enzyme) [Felczak 2000]; 0.0085 mM for 1-(beta-D-2-deoxyribofuranosyl)-4-hydroxyamino-5-chloropyrimidin-2(1H)-one 5'-monophosphate (L1210 parental enzyme) [Felczak 2000]; 0.0093 mM for 1-(beta-D-2-deoxyribofuranosyl)-4-hydroxyaminopyrimidin-2(1H)-one 5'-monophosphate (L1210 recombinant enzyme) [Felczak 2000]; 0.022 mM for 1-(beta-D-2-deoxyribofuranosyl)-4-hydroxyamino-5-bromopyrimidin-2(1H)-one 5'-monophosphate (L1210 recombinant enzyme) [Felczak 2000]; 0.0321 mM for 1-(beta-D-2-deoxyribofuranosyl)-4-hydroxyamino-5-bromopyrimidin-2(1H)-one 5'-monophosphate (L1210 parental enzyme) [Felczak 2000]
Ki in Mus musculus: 0.0017 mM for thiophosphate [Golos 2001]; 0.0084 mM for dithiophosphate [Golos 2001]
IC50 in Mus musculus: 0.000000022 mM for FdUMP[10] (FdUMP[10] strongly inhibited cell growth in both FM3A cell lines, with a much lower resistance factor than FUdR and FdUMP) [Bijnsdorp 2007]; 0.0000028 mM for 5-fluoro-dUMP (FM3A/0 cell) [Bijnsdorp 2007]; 0.000005 mM for 5-Fluoro-2-deoxyuridine (FM3A/0 cell) [Bijnsdorp 2007]; 0.000016 mM for raltitrexed (FM3A/0 cell) [Bijnsdorp 2007]; 0.000022 mM for FdUMP[10] (pH 7.4, 37°C) [Bijnsdorp 2007]; 0.000036 mM for pemetrexed (FM3A/0 cell) [Bijnsdorp 2007]; 0.000164 mM for GW1843U89 (FM3A/0 cell) [Bijnsdorp 2007]; 0.00031 mM for 5-fluorouracil (FM3A/0 cell) [Bijnsdorp 2007]; 0.00128 mM for nolatrexed (FM3A/0 cell) [Bijnsdorp 2007]
KM in Mus musculus: 0.0063 mM for 2'-deoxyuridylate [Fridland 1971]; 0.014 mM for 2'-deoxyuridylate (Ehrlich ascites carcinoma cells) [Horinishi 1972]; 0.037 mM for 2'-deoxyuridylate (Ehrlich ascites carcinoma cells) [Horinishi 1972]; 0.0092 mM for 2'-deoxyuridylate [Sani 1986]; 0.0253 mM for methylenetetrahydrofolate [Galova 1992]; 0.027 mM for methylenetetrahydrofolate [Hekmat-Nejad 1996]; 0.00315 mM for 2'-deoxyuridylate [Golos 2001]; 0.00632 mM for 2'-deoxyuridylate 5'-thiophosphate [Golos 2001]; 0.0137 mM for 2'-deoxyuridylate 5'-dithiophosphate [Golos 2001]
Specific activity in Mus musculus: 0.002135 µmol/min/mg (Gardner lymphosarcoma) [Slavik 1980]; 0.003519 µmol/min/mg (sarcoma 180) [Slavik 1980]; 0.01 µmol/min/mg [Priest 1981]; 1.3 µmol/min/mg (affinity chromatography) [Zhang 1991]; 1.33 µmol/min/mg [Zhang 1991]
Source tissue in Mus musculus: thymus [Bachmann 1987, Fridland 1971, Horinishi 1972, Galivan 1974, Slavik 1976, Slavik 1980, Banerjee 1982, So 1994]; liver [Galivan 1974, Danenberg 1977, Nakata 1987, Balinska 1991, So 1994, Felczak 2000, Golos 2001]; neuroblastoma cell [Danenberg 1977]; liver (neonatal mouse liver) [Priest 1981]; peritoneum (L1210 leukemia cells grown in the peritoneal cavity of CDF1 mice) [Banerjee 1982]; fibroblast [So 1994]; bone marrow [Fantz 2000]; C26-10 cell (colon cancer cell) [Codacci-Pisanelli 2008]; Colon-26 cell [Codacci-Pisanelli 2008]; FM3A cell [Bijnsdorp 2007]; FM3A cell (FM3A/TK- cell, mouse mammary carcinoma derived cell, deficient in thymidine kinase) [Bijnsdorp 2007]; FM3A cell (FM3A/TSc cell, mouse mammary carcinoma derived cell, deficient in thymidylate synthase) [Bijnsdorp 2007]; FM3A cell (mouse mammary carcinoma derived cell) [Bijnsdorp 2007]
Post-translational modification in Mus musculus: acetylation (Nalpha-acetylation inhibits thymidylate degradation, Pro-2 protects the N terminus against Nalpha-acetylation) [Pena 2009]
Variants in Mus musculus: G5L/S6A (the mutant has a relatively short half-life of about 1-2 h) [Pena 2009]; P2A (the mutant enzyme is quite stable relative to wild type enzyme with half-life of more than 36-48 h) [Pena 2009]; P2D (the mutant enzyme is quite stable relative to wild type enzyme with half-life of more than 36-48 h) [Pena 2009]; P2G (the mutant is unstable relative to wild type enzyme having half-life of 6-8 h similar to wild type) [Pena 2009]; P2R (the mutant enzyme is quite stable relative to wild type enzyme with half-life of more than 36-48 h) [Pena 2009]; P2V (the mutant is unstable relative to wild type enzyme having half-life of 1-2 h with half-life of more than 36-48 h) [Pena 2009]; P2W (the mutant enzyme is quite stable relative to wild type enzyme with half-life of more than 36-48 h) [Pena 2009]; P2Y (the mutant enzyme is quite stable relative to wild type enzyme with half-life of more than 36-48 h) [Pena 2009]
Subunits in Mus musculus: dimer [Bachmann 1987, Galivan 1974, Bisson 1981, Nakata 1987, Galova 1992, So 1994, Hekmat-Nejad 1996, Spencer 1997]; monomer (1 * 71000, Ehrlich ascites carcinoma cells, SDS-PAGE) [Fridland 1971]; dimer (2 * 38500, SDS-PAGE) [Rode 1979, Banerjee 1982]; dimer (2 * 35000, SDS-PAGE) [Slavik 1980, Priest 1981]; monomer (1 * 69000, Ehrlich ascites carcinoma cells) [Bisson 1981, Nakata 1987]; dimer (2 * 38000, SDS-PAGE) [Banerjee 1982]
Molecular weight in Mus musculus: 67000 Da (Ehrlich ascites carcinoma cells, gel filtration) [Fridland 1971, Rode 1979]; 70000 Da [Fridland 1971, Slavik 1980]; 71000 Da (Ehrlich ascites carcinoma cells, SDS-PAGE) [Fridland 1971, Rode 1979]; 38500 Da (2 * 38500, SDS-PAGE) [Rode 1979, Banerjee 1982]; 75000 Da (L1210 cells, gel filtration) [Rode 1979]; 35000 Da (2 * 35000, SDS-PAGE) [Slavik 1980, Priest 1981]; 69000 Da (Ehrlich ascites carcinoma cells) [Bisson 1981, Nakata 1987]; 38000 Da (2 * 38000, SDS-PAGE) [Banerjee 1982]; 76000 Da (L1210 cells, purified enzyme, gel filtration) [Banerjee 1982]; 78000 Da (L1210 cells, gel filtration) [Banerjee 1982]; 71000 Da [Hekmat-Nejad 1996]
pH optimum in Mus musculus: 6.7 [Fridland 1971]; 7 [Zhang 1991, Galova 1992, Livi 1994]
pH range in Mus musculus: 6-8 [Fridland 1971]; 4-9 [Zhang 1991]
Stability in Mus musculus: enzyme is not inactivated by freezing and thawing [Fridland 1971]; comparatively unstable, more stable in 20% sucrose solution [Horinishi 1972]; glycerol and Triton X-100 stabilize the enzyme [Zhang 1991]
Storage in Mus musculus: -20°C, sulfate-precipitated enzyme in 0.1 M potassium phosphate, 0.01 M dithiothreitol, pH 7.1can be kept at least 4 months with only 25% loss of activity [Fridland 1971]; -20°C, after 5 months less than 25% activity is lost [Rode 1979]; -20°C, occasionally loses activity [Slavik 1980]; 0°C, enzyme rapidly loses its activity, more than 90% in 2 h [Slavik 1980]; -20°C, can be stored in 10% glycerol, 0.05 M Tris-HCl, pH7.4 and 10 mM 2-mercaptoethanol for 30 days with a loss of approximately 50% activity [Priest 1981]; -20°C, activity remains unchanged after 1 month [Zhang 1991]; -20°C, in presence of 0.1% Triton X-100 and 10% glycerol, no loss of activity when stored in lysis buffer for several weeks [Zhang 1991]; 4°C, in presence of 0.1% Triton X-100 and 10% glycerol, no loss of activity when stored in lysis buffer for at least 2 weeks [Zhang 1991]
Crystal structure in Mus musculus: in complex with substrate dUMP and antifolate inhibitor raltitrexed, to 1.74 A resolution.The structure reveals a well-ordered segment of 13 N-terminal amino acids, whose ordered conformation is stabilized due to specific crystal packing.The structure consists of two homodimers, differing in conformation, one being more closed (dimer AB) and thus supporting tighter binding of ligands, and the other being more open (dimer CD) and thus allowing weaker binding of ligands. Conformational changes lead to a ligand-induced closing of the active site cleft [Dowiercial 2014]; in complexes with sulfate anion, 2'-deoxyuridine 50-monophosphate and 5-fluorodUMP and N5,10-methylenetetrahydrofolate. The loop 175-191, homologous to human TS loop 181-197, populates the active conformer, with catalytic Cys 189 buried in the active site and directed toward C(6) of the pyrimidine ring of dUMP/FdUMP [Dowiercial 2017]
Cloning in Mus musculus: expression vector pETSM, cloned and expressed in Escherichia coli BL21(DE3)pLysS [Zhang 1991]; expressed in RJK88.13 cells and in HEp2/500 cells [Pena 2009]
Purification in Mus musculus: Ehrlich ascites carcinoma cells [Fridland 1971, Horinishi 1972, Danenberg 1974, Galivan 1974]; L1210 cells [Rode 1979, Banerjee 1982]; recombinant enzyme [Zhang 1991, So 1994]; HiTrap Blue-Sepharose column chromatography and HiTrap Q column chromatography [Pena 2009]
Application in Mus musculus: medicine [Danenberg 1972, Danenberg 1977, Priest 1981, Banerjee 1982, Sani 1986, Zhang 1991, Livi 1994, So 1994, Hekmat-Nejad 1996, Spencer 1997, Fantz 2000, Golos 2001]; medicine (inhibitors of thymidylate synthase are used in the treatment of advanced colorectal carcinoma) [Bijnsdorp 2007]
Names used in Mus musculus: TYMS [Dowiercial 2014, Dowiercial 2017]

References:
[Bachmann 1987] Bachmann, B.; Follmann, H. Deoxyribonucleotide biosynthesis in green algae: characterization of thymidylate synthase-dihydrofolate reductase in Scenedesmus obliquus (1987), Arch. Biochem. Biophys., 256, 244-252.
[Wahba 1962] Wahba, A.J.; Friedkin, M. The enzymatic synthesis of thymidylate. I. Early steps in the purification of thymidylate synthetase of Escherichia coli (1962), J. Biol. Chem., 237, 3794-3801.
[Fridland 1971] Fridland, A.; Langenbach, R.J.; Heidelberger, C. Purification of thymidylate synthetase from Ehrlich ascites carcinoma cells (1971), J. Biol. Chem., 246, 7110-7114.
[Kalman 1971] Kalman, T.I. On the mechanism of the reaction catalyzed by thymidylate synthetase (1971), Ann. N. Y. Acad. Sci., 186, 166-167.
[Danenberg 1972] Danenberg, P.V.; Langenbach, R.J.; Heidelberger, C. Purification of thymidylate synthetase from L. casei by affinity chromatography (1972), Biochem. Biophys. Res. Commun., 49, 1029-1033.
[Horinishi 1972] Horinishi, H.; Greenberg, D.M. Purification and properties of thymidylate synthase from calf thymus (1972), Biochim. Biophys. Acta, 258, 741-752.
[Santi 1972] Santi, D.V.; Sakai, T.T. Irreversible inhibition of thymidylate synthetase by 5-formyl-2-deoxyuridylic acid (1972), Biochem. Biophys. Res. Commun., 46, 1320-1325.
[Danenberg 1974] Danenberg, P.V.; Heidelberger, C. Purification of thymidylate synthetase with 2'-deoxyuridylate-agarose (1974), Methods Enzymol., 34 B, 520-523.
[Galivan 1974] Galivan, J.; Maley, G.F.; Maley, F. Purification and properties of T2 bacteriophage-induced thymidylate synthetase (1974), Biochemistry, 13, 2282-2289.
[McCuen 1975] McCuen, R.W.; Sirotnak, F.M. Thymidylate synthetase from Diplococcus pneumoniae, properties and inhibition by folate analogs (1975), Biochim. Biophys. Acta, 384, 369-380.
[Slavik 1976] Slavik, K.; Rode, W.; Slavikova, V. Purification of thymidylate synthetase from enzyme-poor sources by affinity chromatography (1976), Biochemistry, 15, 4222-4227.
[Danenberg 1977] Danenberg, P.V. Thymidylate synthetase - a target enzyme in cancer chemotherapy (1977), Biochim. Biophys. Acta, 473, 73-92.
[Haertle 1979] Haertle, T.; Wohlrab, F.; Guschlbauer, W. Thymidylate synthetase from Escherichia coli K12. Purification, and dependence of kinetic properties on sugar conformation and size of the 2 substituent (1979), Eur. J. Biochem., 102, 223-230.
[Lockshin 1979] Lockshin, A.; Moran, R.G.; Danenberg, P.V. Thymidylate synthetase purified to homogeneity from human leukemic cells (1979), Proc. Natl. Acad. Sci. USA, 76, 750-754.
[Rode 1979] Rode, W.; Scanlon, K.J.; Hynes, J.; Bertino, J.R. Purification of mammalian tumor (L1210) thymidylate synthetase by affinity chromatography on stable biospecific adsorbent. Stabilization of the enzyme with neutral detergents (1979), J. Biol. Chem., 254, 11538-11543.
[Slavik 1980] Slavik, K.; Slavikova, V. Purification of thymidylate synthetase from enzyme-poor sources by affinity chromatography (1980), Methods Enzymol., 66, 709-723.
[Bisson 1981] Bisson, L.F.; Thorner, J. Thymidylate synthetase from Saccharomyces cerevisiae. Purification and enzymic properties (1981), J. Biol. Chem., 256, 12456-12462.
[Priest 1981] Priest, D.G.; Doig, M.T.; Hynes, J.B. Purification of mouse liver thymidylate synthetase by affinity chromatography using 10-methyl-5,8-dideazafolate as the affinant (1981), Experientia, 37, 119-120.
[Banerjee 1982] Banerjee, C.K.; Bennett, L.L.; Brockman, R.W.; Sani, B.P.; Temple, C. A convenient procedure for purification of thymidylate synthase from L1210 cells (1982), Anal. Biochem., 121, 275-280.
[Belfort 1983] Belfort, M.; Moelleken, A.; Maley, G.F.; Maley, F. Purification and properties of T4 phage thymidylate synthetase produced by the cloned gene in an amplification vector (1983), J. Biol. Chem., 258, 2045-2051.
[Pattanakitsakul 1984] Pattanakitsakul, S.N.; Ruenwongsa, P. Characterization of thymidylate synthetase and dihydrofolate reductase from Plasmodium berghei (1984), Int. J. Parasitol., 14, 513-520.
[Kanai 1985] Kanai, F.; Kaneko, T.; Morishima, H.; Isshiki, K.; Takita, T.; Takeuchi, T.; Umezawa, H. Vanoxonin, a new inhibitor of thymidylate synthetase. III. Inhibition of thymidylate synthetase by vanoxonin-vanadium complex (1985), J. Antibiot., 38, 39-50.
[Sani 1986] Sani, B.P.; Vaid, A.; Cory, J.G.; Brockman, R.W.; Elliott, R.D.; Montgomery, J.A. 5-Haloacetamido-5-deoxythymidines: novel inhibitors of thymidylate synthase (1986), Biochim. Biophys. Acta, 881, 175-184.
[Nakata 1987] Nakata, R.; Tsukamoto, I.; Miyoshi, M.; Kojo, S. Purification and characterization of thymidylate synthetase from rat regenerating liver (1987), Biochim. Biophys. Acta, 924, 297-302.
[Matthews 1990] Matthews, D.A.; Villafranca, J.E.; Janson, C.A.; Smith, W.W.; Welsh, K.; Freer, S. Stereochemical mechanism of action for thymidylate synthase based on the X-ray structure of the covalent inhibitory ternary complex with 5-fluoro-2-deoxyuridylate and 5,10-methylenetetrahydrofolate (1990), J. Mol. Biol., 214, 937-948.
[Balinska 1991] Balinska, M.; Rhee, M.; Whiteley, J.M.; Priest, D.G.; Galivan, J. Inhibition of mammalian thymidylate synthase by 10-formyltetrahydropteroylpolyglutamate (1991), Arch. Biochem. Biophys., 284, 219-222.
[Zhang 1991] Zhang, H.; Cisneros, R.J.; Deng, W.; Zapf, J.W.; Johnson, L.F.; Dunlap, R.B. Purification and characterization of recombinant mouse thymidylate synthase (1991), Biochim. Biophys. Acta, 1077, 35-46.
[Galova 1992] Galova, M.; Koptidesova, D.; Rusznakova, D.; Racay, P.; Kollarova, M. Characteristics of NADPH-dependent thymidylate synthetase purified from Streptomyces aureofaciens (1992), Arch. Biochem. Biophys., 296, 81-87.
[Livi 1994] Livi, L.L.; Edman, U.; Schneider, G.P.; Greene, P.J.; Santi, D.V. Cloning, expression and characterization of thymidylate synthase from Cryptococcus neoformans (1994), Gene, 150, 221-226.
[So 1994] So, N.N.C.; Wong, P.C.L.; Ko, R.C. Angiostrongylus cantonensis: Characterization of thymidylate synthetase (1994), Exp. Parasitol., 79, 526-535.
[Garcia-Fuentes 1995] Garcia-Fuentes, L.; Reche, P.; Lopez-Mayorga, O.; Santi, D.V.; Gonzalez-Pacanowska, D.; Baron, C. Thermodynamic analysis of the binding of 5-fluoro-2'-deoxyuridine 5'-monophosphate to thymidylate synthase over a range of temperatures (1995), Eur. J. Biochem., 232, 641-645.
[Maley 1995] Maley, F.; Pedersen-Lane, J.; Changchien, L. Complete restoration of activity to inactive mutants of Escherichia coli thymidylate synthase: Evidence that E. coli thymidylate synthase is a half-the-sites activity enzyme (1995), Biochemistry, 34, 1469-1474.
[Voeller 1995] Voeller, D.M.; Changchien, L.M.; Maley, G.F.; Maley, F.; Takechi, T.; Turner, R.E.; Montfort, W.R.; Allegra, C.J.; Chu, E. Characterization of a specific interaction between Escherichia coli thymidylate synthase and Escherichia coli thymidylate synthase mRNA (1995), Nucleic Acids Res., 23, 869-875.
[Hekmat-Nejad 1996] Hekmat-Nejad, M.; Rathod, P.K. Kinetics of Plasmodium flaciparum thymidylate synthase: interactions with high-affinity metabolites of 5-fluoroorotate and D1694 (1996), Antimicrob. Agents Chemother., 40, 1628-1632.
[Spencer 1997] Spencer, H.T.; Villafranca, J.E.; Appleman, J.R. Kinetic scheme for thymidylate synthase from Escherichia coli: determination from measurements of ligand binding, primary and secondary isotope effects, and pre-steady-state catalysis (1997), Biochemistry, 36, 4212-4222.
[Fox 1999] Fox, K.M.; Maley, F.; Garibian, A.; Changchien, L.M.; Van Roey, P. Crystal structure of thymidylate synthase A from Bacillus subtilis (1999), Protein Sci., 8, 538-544.
[Changchien 2000] Changchien, L.M.; Garibian, A.; Frasca, V.; Lobo, A.; Maley, G.F.; Maley, F. High-Level expression of Escherichia coli and Bacillus subtilis thymidylate synthases (2000), Protein Expr. Purif., 19, 265-270.
[Fantz 2000] Fantz, C.; Shaw, D.; Jennings, W.; Forsthoefel, A.; Kitchens, M.; Phan, J.; Minor, W.; Lebioda, L.; Berger, F.G.; Spencer, H.T. Drug-resistant variants of Escherichia coli thymidylate synthase: effects of substitutions at Pro-254 (2000), Mol. Pharmacol., 57, 359-366.
[Felczak 2000] Felczak, K.; Miazga, A.; Poznanski, J.; Bretner, M.; Kulikowski, T.; Dzik, J.M.; Golos, B.; Zielinski, Z.; Ciesla, J.; Rode, W. 5-Substituted N4-hydroxy-2'-deoxycytidines and their 5'-monophosphates: Synthesis, conformation, interaction with tumor thymidylate synthase, and in vitro antitumor activity (2000), J. Med. Chem., 43, 4647-4656.
[Phan 2000] Phan, J.; Mahdavian, E.; Nivens, M.C.; Minor, W.; Berger, S.; Spencer, H.T.; Dunlap, R.B.; Lebioda, L. Catalytic cysteine of thymidylate synthase is activated upon substrate binding (2000), Biochemistry, 39, 6969-6978.
[Golos 2001] Golos, B.; Dzik, J.M.; Kazimierczuk, Z.; Ciesla, J.; Zielinski, Z.; Jankowska, J.; Kraszewski, A.; Stawinski, J.; Rode, W.; Shugar, D. Interaction of thymidylate synthase with the 5'-thiophosphates, 5'-dithiophosphates, 5'-H-phosphonates and 5'-S-thiosulfates of 2'-deoxyuridine, thymidine and 5-fluoro-2'-deoxyuridine (2001), Biol. Chem., 382, 1439-1445.
[Saxl 2001] Saxl, R.L.; Changchien, L.M.; Hardy, L.W.; Maley, F. Parameters affecting the restoration of activity to inactive mutants of thymidylate synthase via subunit exchange: Further evidence that thymidylate synthase Is a half-of-the-sites activity enzyme (2001), Biochemistry, 40, 5275-5282.
[Fritz 2002] Fritz, T.A.; Liu, L.; Finer-Moore, J.S.; Stroud, R.M. Tryptophan 80 and leucine 143 are critical for the hydride transfer step of thymidylate synthase by controlling active site access (2002), Biochemistry, 41, 7021-7029.
[Gangjee 2008a] Gangjee, A.; Li, W.; Yang, J.; Kisliuk, R.L. Design, synthesis, and biological evaluation of classical and nonclassical 2-amino-4-oxo-5-substituted-6-methylpyrrolo[3,2-d]pyrimidines as dual thymidylate synthase and dihydrofolate reductase inhibitors (2008), J. Med. Chem., 51, 68-76.
[Arvizu-Flores 2008] Arvizu-Flores, A.A.; Sugich-Miranda, R.; Arreola, R.; Garcia-Orozco, K.D.; Velazquez-Contreras, E.F.; Montfort, W.R.; Maley, F.; Sotelo-Mundo, R.R. Role of an invariant lysine residue in folate binding on Escherichia coli thymidylate synthase: calorimetric and crystallographic analysis of the K48Q mutant (2008), Int. J. Biochem. Cell Biol., 40, 2206-2217.
[Gangjee 2008b] Gangjee, A.; Qiu, Y.; Li, W.; Kisliuk, R.L. Potent dual thymidylate synthase and dihydrofolate reductase inhibitors: classical and nonclassical 2-amino-4-oxo-5-arylthio-substituted-6-methylthieno[2,3-d]pyrimidine antifolates (2008), J. Med. Chem., 51, 5789-5797.
[Codacci-Pisanelli 2008] Codacci-Pisanelli, G.; Noordhuis, P.; van der Wilt, C.L.; Peters, G.J. Selective protection by uridine of growth inhibition by 5-fluorouracil (5FU) mediated by 5FU incorporation into RNA, but not the thymidylate synthase mediated growth inhibition by 5FU-leucovorin (2008), Nucleosides Nucleotides Nucleic Acids, 27, 733-739.
[Bijnsdorp 2007] Bijnsdorp, I.V.; Comijn, E.M.; Padron, J.M.; Gmeiner, W.H.; Peters, G.J. Mechanisms of action of FdUMP[10]: metabolite activation and thymidylate synthase inhibition (2007), Oncol. Rep., 18, 287-291.
[Pena 2009] Pena, M.M.; Melo, S.P.; Xing, Y.Y.; White, K.; Barbour, K.W.; Berger, F.G. The intrinsically disordered N-terminal domain of thymidylate synthase targets the enzyme to the ubiquitin-independent proteasomal degradation pathway (2009), J. Biol. Chem., 284, 31597-31607.
[Arvizu-Flores 2009b] Arvizu-Flores, A.; Velazquez-Contreras, E.; Machi, L.; Arreola, R.; Maley, F.; Sotelo-Mundo, R. Spectroscopic analysis of folate binding to thymidylate synthase active site (2009), Spectrosc. Lett., 42, 142-146.
[Islam 2015] Islam, Z.; Strutzenberg, T.S.; Ghosh, A.K.; Kohen, A. Activation of two sequential H-transfers in the thymidylate synthase catalyzed reaction (2015), ACS Catal., 5, 6061-6068.
[Dowiercial 2014] Dowiercial, A.; Wilk, P.; Rypniewski, W.; Rode, W.; Jarmula, A. Crystal structure of mouse thymidylate synthase in tertiary complex with dUMP and raltitrexed reveals N-terminus architecture and two different active site conformations (2014), BioMed Res. Int., 2014, 945803.
[Swiderek 2015] Swiderek, K.; Kohen, A.; Moliner, V. The influence of active site conformations on the hydride transfer step of the thymidylate synthase reaction mechanism (2015), Phys. Chem. Chem. Phys., 17, 30793-30804.
[Sapienza 2015] Sapienza, P.J.; Falk, B.T.; Lee, A.L. Bacterial thymidylate synthase binds two molecules of substrate and cofactor without cooperativity (2015), J. Am. Chem. Soc., 137, 14260-14263 .
[Dowiercial 2017] Dowiercial, A.; Jarmula, A.; Wilk, P.; Rypniewski, W.; Kowalska, M.; Fraczyk, T.; Ciesla, J.; Rode, W. Mouse thymidylate synthase does not show the inactive conformation, observed for the human enzyme (2017), Struct. Chem., 28, 667-674 .